Arachidonate 15-lipoxygenase (gene ALOX15, UniProt P16050, HMDBP00977, locus 17p13.3); also called 15-LOX, Arachidonate omega-6 lipoxygenase

Organism: Homo sapiens
EC: 1.13.11.31, 1.13.11.33, 1.13.11.-, 1.13.11.12
Location: Cytoplasm
General function: Involved in metal ion binding
Specific function: Converts arachidonic acid to 15S-hydroperoxyeicosatetraenoic acid. Also acts on C-12 of arachidonate as well as on linoleic acid.
Domains: PLAT (PF01477), Lipoxygenase (PF00305)

Reactions:
Arachidonic acid + Oxygen = 15(S)-HPETE (experimental data; R01593)
Linoleic acid + Oxygen = 13-L-Hydroperoxylinoleic acid (experimental data; R03626)

Associated metabolites:
Fe2+; Linoleic acid; Arachidonic acid; Oxygen; 13-L-Hydroperoxylinoleic acid; 15(S)-HPETE; 9(S)-HPODE; Eicosatetraenoic acid

Pathways:
Acetaminophen  Action Pathway (SMP00710); Acetylsalicylic Acid Action Pathway (SMP00083); Antipyrine Action Pathway (SMP00692); Antrafenine Action Pathway (SMP00693); Arachidonic Acid Metabolism (SMP00075); Arachidonic acid metabolism (map00590); Bromfenac Action Pathway (SMP00102); Carprofen Action Pathway (SMP00694); Celecoxib Action Pathway (SMP00096); Diclofenac Action Pathway (SMP00093); Diflunisal Action Pathway (SMP00289); Etodolac Action Pathway (SMP00084); Etoricoxib Action Pathway (SMP00695); Fenoprofen Action Pathway (SMP00696); Flurbiprofen Action Pathway (SMP00697); Ibuprofen Action Pathway (SMP00086); Indomethacin Action Pathway (SMP00104); Ketoprofen Action Pathway (SMP00085); Ketorolac Action Pathway (SMP00098); Leukotriene C4 Synthesis Deficiency (SMP00353); leukotriene D4 biosynthesis; Linoleic acid metabolism (map00591); Lornoxicam Action Pathway (SMP00700); Lumiracoxib Action Pathway (SMP00699); Magnesium salicylate Action Pathway (SMP00698); Mefenamic Acid Action Pathway (SMP00109); Meloxicam Action Pathway (SMP00106); Nabumetone Action Pathway (SMP00114); Naproxen Action Pathway (SMP00120); Nepafenac Action Pathway (SMP00702); Oxaprozin Action Pathway (SMP00113); Phenylbutazone Action Pathway (SMP00701); Piroxicam Action Pathway (SMP00077); Rofecoxib Action Pathway (SMP00087); Salicylate-sodium Action Pathway (SMP00708); Salicylic Acid Action Pathway (SMP00709); Salsalate Action Pathway (SMP00707); Serotonergic synapse (map04726); Sulindac Action Pathway (SMP00094); Suprofen Action Pathway (SMP00101); Tenoxicam Action Pathway (SMP00706); Tiaprofenic Acid Action Pathway (SMP00705); Tolmetin Action Pathway (SMP00704); Trisalicylate-choline Action Pathway (SMP00703); Valdecoxib Action Pathway (SMP00116)

Gene Ontology:
Biological process: lipid metabolic process; inflammatory response; leukotriene biosynthetic process
Cellular component: cytoplasm; nucleus
Function: ion binding; cation binding; metal ion binding; binding; catalytic activity; transition metal ion binding; oxidoreductase activity; iron ion binding; oxidoreductase activity, acting on single donors with incorporation of molecular oxygen; oxidoreductase activity, acting on single donors with incorporation of molecular oxygen, incorporation of two atoms of oxygen; lipoxygenase activity
Molecular function: iron ion binding; lipoxygenase activity; arachidonate 15-lipoxygenase activity
Process: metabolic process; cellular metabolic process; organic acid metabolic process; oxoacid metabolic process; carboxylic acid metabolic process; monocarboxylic acid metabolic process; fatty acid metabolic process; oxidation reduction; unsaturated fatty acid metabolic process; icosanoid metabolic process; leukotriene metabolic process

References:
PMID 14702039, PMID 15489334, PMID 3202857, PMID 9224951, PMID 9700053, PMID 3356688, PMID 1662607, PMID 1944593